Regulon: RosR regulon
Species: Corynebacterium glutamicum ATCC 13032
Database: RegPrecise 3
Biological process: Peroxide stress response
Effector: Hydrogen peroxide; Manganese ion, (Mn2+); Iron ion, (Fe2+)
Regulator family: MarR
Regulator locus tag: cg1324
Regulog: RosR - Corynebacteriaceae
Regulator type: Transcription factor
Regulation mode: repressor
Size: 17 genes in 10 operons
Method: comparative genomics reconstruction; positions are relative to the first gene's start codon

Regulated operons:
Operon sodA
  Site: TCGTTGCAATATCAACAA at -131 (score 5.2)
  sodA (cg3237): Superoxide dismutase (EC 1.15.1.1)
Operon msrA
  Site: TTGTTGATATTGCAACGA at -133 (score 5.3)
  msrA (cg3236): Peptide methionine sulfoxide reductase MsrA (EC 1.8.4.11)
Operon rosR
  Site: TTGATGATGTGTCAACAA at -169 (score 5.9)
  rosR (cg1324): Peroxide stress response transcriptional regulator RosR, MarR family
Operon cg2329
  Site: TTGTTGATATATCTACAA at -57 (score 5.9)
  cg2329: putative oxidoreductase
Operon cg3084-cg3085
  Site: TTGTTGATATGTCAACAA at -8 (score 6.4)
  cg3084: oxidoreductase
  cg3085: putative alkanal monooxygenase alpha chain
Operon cg1322
  Site: TTGTTGACACATCATCAA at -127 (score 6)
  cg1322: Predicted polyisoprenoid-binding protein
Operon ywcH-cg1849-msuE
  Sites: TTGTTGACGCATCCATTA at -72 (score 5); TTGGTGACATATCAACAA at -42 (score 6.1)
  ywcH (cg1848): Predicted monooxygenase
  cg1849: Hypothetical protein
  msuE (cg1850): FMN reductase (EC 1.5.1.29)
Operon narK-narG-narH-narJ-narI
  Site: ATGTTGATATAAGCACAA at -191 (score 4.3)
  narK (cg1345): Nitrate/nitrite transporter
  narG (cg1344): Respiratory nitrate reductase alpha chain (EC 1.7.99.4)
  narH (cg1343): Respiratory nitrate reductase beta chain (EC 1.7.99.4)
  narJ (cg1342): Respiratory nitrate reductase delta chain (EC 1.7.99.4)
  narI (cg1341): Respiratory nitrate reductase gamma chain (EC 1.7.99.4)
Operon cg1150
  Site: TTGTTGATACATCAACTT at -42 (score 5.5)
  cg1150: Hypothetical protein
Operon yqjG
  Site: TTGTTGACATATCATCTA at -43 (score 6)
  yqjG (cg1426): Glutathione S-transferase domain protein
